Terpenoid and flavonoid biosynthesis pathways and their regulatory network in A
Transcriptomic and Metabolomic Insights into the Enhanced Quality of Anoectochilus roxburghii Seedlings in Sugar-Free Versus Conventional Tissue Culture Systems. Chuanzhi Kang, et al. Metabolites. 2026 Jun;16(6). PMC13304064, F5

Terpenoid and flavonoid biosynthesis pathways and their regulatory network in A. roxburghii. Flavonoid biosynthesis pathway derived from phenylpropanoid metabolism. Terpenoid biosynthesis pathway, including the MVA and MEP pathways converging at IPP and DMAPP. The color scale represents relative gene expression levels under the conventional tissue culture group (CK) and the sugar-free tissue culture group (TD) conditions based on log2-transformed values, ranging from blue (low) to red (high)
